Regulon: BioQ regulon
Species: Nocardioides sp. JS614
Database: RegPrecise 3
Biological process: Biotin biosynthesis
Effector: Biotin
Regulator family: TetR
Regulator locus tag: Noca_3348
Regulog: BioQ - Frankineae/Propionibacterineae/Pseudonocardiaceae
Regulator type: Transcription factor
Regulation mode: repressor
Size: 8 genes in 3 operons
Method: comparative genomics reconstruction; positions are relative to the first gene's start codon

Regulated operons:
Operon bioQ
  Site: CCTGAACGGTGGTCAGG at -95 (score 5.8)
  bioQ (Noca_3348): Biotin repressor, TetR family
Operon bioY-bioM-bioN
  Site: CCTGACCACCGTTCAGG at -39 (score 5.8)
  bioY (Noca_3349): Substrate-specific component BioY of biotin ECF transporter
  bioM (Noca_3350): ATPase component BioM of energizing module of biotin ECF transporter
  bioN (Noca_3351): Transmembrane component BioN of energizing module of biotin ECF transporter
Operon bioB-bioA-bioF-bioD
  Site: CCTGAACGCTGTTCAGG at -36 (score 6.2)
  bioB (Noca_3415): Biotin synthase (EC 2.8.1.6)
  bioA (Noca_3414): Adenosylmethionine-8-amino-7-oxononanoate aminotransferase (EC 2.6.1.62)
  bioF (Noca_3413): 8-amino-7-oxononanoate synthase (EC 2.3.1.47)
  bioD (Noca_3412): Dethiobiotin synthetase (EC 6.3.3.3)
